NABP2 (oligonucleotide/oligosaccharide-binding fold containing 2B)
Signalling relations curated in SPIKE. Organism: Homo sapiens.

Member of: IMS1 complex. (complex)
Upstream: ATM activates (+) NABP2 by phosphorylation [Richard 2008, PMID 18449195]
Interacts with: INTS3 [PMID 19605351]; ssDNA [PMID 18449195]